Isoxsuprine lactate
KEGG drug D08093
Also called: Duphaspasmin [veterinary] (TN)

[Properties]
  Formula: C18H23NO3. C3H6O3
  Exact mass: 391.1995
  Mol weight: 391.46

[Efficacy]
  Vasodilator (peripheral), beta2-Adrenergic receptor agonist

[Targets]
  ADRB2

[Pathways of the targets]
  Neuroactive ligand-receptor interaction (hsa04080)
  Adrenergic signaling in cardiomyocytes (hsa04261)

[Interactions]
  Drug interaction

[Class]
  Cardiovascular agent
  DG01456  Adrenergic receptor agonist
  DG01455  beta-Adrenergic receptor agonist
  DG01452  beta2-Adrenergic receptor agonist

[Classification]
  Anatomical Therapeutic Chemical (ATC) classification > C CARDIOVASCULAR SYSTEM > C04 PERIPHERAL VASODILATORS > C04A PERIPHERAL VASODILATORS > C04AA 2-amino-1-phenylethanol derivatives > C04AA01 Isoxsuprine
  Drug groups > Cardiovascular agent > DG01456  Adrenergic receptor agonist > DG01455  beta-Adrenergic receptor agonist > DG01452  beta2-Adrenergic receptor agonist > DG00277  Isoxsuprine
  Target-based classification of drugs > G Protein-coupled receptors > Rhodopsin family > Adrenaline > ADRB2

[Comment]
  ATC code: C04AA01
  Chemical structure group: DG00277
  Product (DG00277): D01748<JP>

[Cross-references]
  CAS: 58379-21-8
  PubChem: 96024783
  LigandBox: D08093
